Pathway figure: Resveratrol Inhibition of Rac1-Derived Reactive Oxygen Species by AMPK Decreases Blood Pressure in a Fructose-Induced Rat Model of Hypertension
Paper: Resveratrol Inhibition of Rac1-Derived Reactive Oxygen Species by AMPK Decreases Blood Pressure in a Fructose-Induced Rat Model of Hypertension. Pei-Wen Cheng, et al. Sci Rep. 2016;6:25342. PMC4853785, F5
Text mining of the figure suggests these Mus musculus genes: Sod2, Rac1, Noa

Caption: Treatments with an AMPK activator (resveratrol) and inhibitor (compound C) demonstrated that AMPK acts as an important regulator of BP through Rac1-NADPH oxidase activity. AMPK decreased blood pressure, abolished the generation of ROS and enhanced the activity of the ERK1/2-RSK-nNOS pathway by negatively regulating Racl-induced NADPH oxidase levels in the RVLM of rats with oxidative stress–induced hypertension.
